# alcohol dehydrogenase (quinone)
EC 1.1.5.5
Class: Oxidoreductases > Acting on the CH-OH group of donors > With a quinone or similar compound as acceptor
Systematic name: alcohol:quinone oxidoreductase
Also called: type III ADH; membrane associated quinohaemoprotein alcohol dehydrogenase

[Reaction]
  ethanol + ubiquinone = acetaldehyde + ubiquinol

[Reactions in KEGG]
  Ethanol + Ubiquinone <=> Acetaldehyde + Ubiquinol (R09479)

[Substrates]
  ethanol; ubiquinone

[Products]
  acetaldehyde; ubiquinol

[Pathways]
  Glycolysis / Gluconeogenesis (map00010)
  Pyruvate metabolism (map00620)
  Metabolic pathways (map01100)
  Biosynthesis of secondary metabolites (map01110)
  Microbial metabolism in diverse environments (map01120)

[Comment]
  Only described in acetic acid bacteria where it is involved in acetic acid production. Associated with membrane. Electron acceptor is membrane ubiquinone. A model structure suggests that, like all other quinoprotein alcohol dehydrogenases, the catalytic subunit has an 8-bladed 'propeller' structure, a calcium ion bound to the PQQ in the active site and an unusual disulfide ring structure in close proximity to the PQQ; the catalytic subunit also has a heme c in the C-terminal domain. The enzyme has two additional subunits, one of which contains three molecules of heme c. It does not require amines for activation. It has a restricted substrate specificity, oxidizing a few primary alcohols (C2 to C6), but not methanol, secondary alcohols and some aldehydes. It is assayed with phenazine methosulfate or with ferricyanide.

[Orthologs]
  alcohol dehydrogenase (quinone), cytochrome c subunit (adhB, K22474)
  alcohol dehydrogenase (quinone), dehydrogenase subunit (adhA, K22473)

[History]
  EC 1.1.5.5 created 2009, modified 2010

[References]
  Gomez-Manzo S et al. The PQQ-alcohol dehydrogenase of Gluconacetobacter diazotrophicus. Int J Food Microbiol 125:71-8 (2008) PMID:18321602
  Shinagawa E et al. A novel type of formaldehyde-oxidizing enzyme from the membrane of Acetobacter sp. SKU 14. Biosci Biotechnol Biochem 70:850-7 (2006) PMID:16636451
  Chinnawirotpisan P et al. Quinoprotein alcohol dehydrogenase is involved in catabolic acetate production, while NAD-dependent alcohol dehydrogenase in ethanol assimilation in Acetobacter  pasteurianus SKU1108. J Biosci Bioeng 96:564-71 (2003) PMID:16233574
  Frebortova J et al. Intramolecular electron transport in quinoprotein alcohol dehydrogenase of Acetobacter methanolicus: a redox-titration study Biochim Biophys Acta 1363:24-34 (1998) PMID:9526036
  Matsushita K et al. A tightly bound quinone functions in the ubiquinone reaction sites of quinoprotein alcohol dehydrogenase of an acetic acid bacterium, Gluconobacter suboxydans. Biosci Biotechnol Biochem 72:2723-31 (2008) PMID:18838797
  Matsushita K et al. Function of multiple heme c moieties in intramolecular electron transport and ubiquinone reduction in the quinohemoprotein alcohol dehydrogenase-cytochrome c complex of Gluconobacter suboxydans. J Biol Chem 271:4850-7 (1996) PMID:8617755
  Matsushita K et al. Ethanol oxidase respiratory chain of acetic acid bacteria. Reactivity with ubiquinone of pyrroloquinoline quinone-dependent alcohol dehydrogenases purified from Acetobacter aceti and Gluconobacter suboxydans. Biosci Biotechnol Biochem 56:304-310 (1992)
  Matsushita K et al. Respiratory chains and bioenergetics of acetic acid bacteria. Adv Microb Physiol 36:247-301 (1994) PMID:7942316
  Cozier GE et al. The structure of the quinoprotein alcohol dehydrogenase of Acetobacter aceti modelled on that of methanol dehydrogenase from Methylobacterium extorquens. Biochem J 308 ( Pt 2):375-9 (1995) PMID:7772016
